Reaction: 3,3',5-triiodo-L-thyronine [side 1] + hydrogencarbonate [side 2] + glutathione [side 2] = 3,3',5-triiodo-L-thyronine [side 2] + hydrogencarbonate [side 1] + glutathione [side 1]
Mass and charge balanced. Transport between compartments.

The same reaction in each source database:
- BiGG: Reduced glutathione [extracellular] + Bicarbonate [extracellular] + Triiodothyronine [cytosol] = Reduced glutathione [cytosol] + Bicarbonate [cytosol] + Triiodothyronine [extracellular]
- VMH: Bicarbonate [cytosol] + Reduced glutathione [cytosol] + 3,3,5-triiodo-L-thyronine [extracellular] => Bicarbonate [extracellular] + Reduced glutathione [extracellular] + 3,3,5-triiodo-L-thyronine [cytosol]

Names: Resistance-Nodulation-Cell Division (RND)
EC numbers: 2.A.60.1.14
Source identifiers: BiGG r2195, VMH r2195
MetaNetX MNXR106092
